MNXR130651: reaction in the MetaNetX namespace

Reaction: Ac-Arg-Pro-Leu-Glu (MNXM166838) + Ser-Asn-Ala-Val (MNXM169098) = Ac-Arg-Pro-Leu-Glu-Ser-Asn-Ala-Val (MNXM166839) + H2O (WATER)
Not balanced or not checked.
EC numbers: 3.4.24

The same reaction in each source database:
- SABIO-RK 11618: H2O + Ac-Arg-Pro-Leu-Glu-Ser-Asn-Ala-Val = Ser-Asn-Ala-Val + Ac-Arg-Pro-Leu-Glu
